EC 5.1.1.1: alanine racemase (BRENDA) (part 2 of 8)
Reaction: L-alanine = D-alanine
Variants in Caldanaerobacter subterraneus subsp. tengcongensis: H359Y (site-directed mutagenesis) [Xue 2013]; S171A (site-directed mutagenesis) [Xue 2013]; S171A/H359Y (site-directed mutagenesis) [Xue 2013]; enzyme residue Gln360 and conformational changes of active site residues disrupt the hydrogen bonding interactions necessary for proper pyridoxal 5'-phosphate immobilization, and decrease both the substrate affinity and turnover number of AlrTt. Introduction of hydrophobic amino acids at Gln360 increase the racemase activity of AlrTt [Sun 2015]; Q360A (site-directed mutagenesis, the mutant shows about 1.2fold increased activity compared to the wild-type enzyme) [Sun 2015]; Q360C (site-directed mutagenesis, the mutant shows slightly reduced activity compared to the wild-type enzyme) [Sun 2015]; Q360D (site-directed mutagenesis, the mutant shows about 70% reduced activity compared to the wild-type enzyme) [Sun 2015]; Q360E (site-directed mutagenesis, the mutant shows slightly reduced activity compared to the wild-type enzyme) [Sun 2015]; Q360F (site-directed mutagenesis, the mutant shows about 1.5fold increased activity compared to the wild-type enzyme) [Sun 2015]; Q360G (site-directed mutagenesis, the mutant shows similar activity compared to the wild-type enzyme) [Sun 2015]; Q360H (site-directed mutagenesis, the mutant shows about 2.4fold increased activity compared to the wild-type enzyme) [Sun 2015]; Q360I (site-directed mutagenesis, the mutant shows 3fold increased activity compared to the wild-type enzyme) [Sun 2015]; Q360K (site-directed mutagenesis, the mutant shows about 70% reduced activity compared to the wild-type enzyme) [Sun 2015]; Q360L (site-directed mutagenesis, the mutant shows about 2.5fold increased activity compared to the wild-type enzyme) [Sun 2015]; Q360M (site-directed mutagenesis, the mutant shows similar activity compared to the wild-type enzyme) [Sun 2015]; Q360N (site-directed mutagenesis, the mutant shows about 2.3fold increased activity compared to the wild-type enzyme) [Sun 2015]; Q360P (site-directed mutagenesis, the mutant shows about 1.5fold increased activity compared to the wild-type enzyme) [Sun 2015]; Q360R (site-directed mutagenesis, the mutant shows similar activity compared to the wild-type enzyme) [Sun 2015]; Q360S (site-directed mutagenesis, the mutant shows similar activity compared to the wild-type enzyme) [Sun 2015]; Q360T (site-directed mutagenesis, the mutant shows about 1.8fold increased activity compared to the wild-type enzyme) [Sun 2015]
Variants in Caldanaerobacter subterraneus subsp. tengcongensis: Q360V (site-directed mutagenesis, the mutant shows about 2.3fold increased activity compared to the wild-type enzyme) [Sun 2015]; Q360W (site-directed mutagenesis, the mutant shows 3fold increased activity compared to the wild-type enzyme) [Sun 2015]; Q360Y (site-directed mutagenesis, the mutant shows 3fold increased activity compared to the wild-type enzyme) [Sun 2015]; S173D (site-directed mutagenesis) [Sun 2015]
Subunits in Caldanaerobacter subterraneus subsp. tengcongensis: x * 47000, recombinant His6-tagged enzyme, SDS-PAGE [Dong 2013]; three-dimensional enzyme structure of the recombinnat His6-tagged enzyme, overview [Dong 2013]; dimer (2 * 46000, recombinant His-tagged wild-type enzyme, SDS-PAGE, 2 * 46621, recombinant His-tagged wild-type enzyme, sequence calculation, 2 * 46605, recombinant His-tagged mutant S171A, sequence calculation, 2 * 46647, recombinant double-His-tagged mutant H359Y, sequence calculation) [Xue 2013]; homodimer (each monomer covers full-length AlrTt (Val1-Lys383), it contains an N-terminal eight-stranded alpha/beta barrel domain (residues 1-244) and a C-terminal extended beta-strand domain (residues 245-383). The active site is located in the center of alpha/beta barrel domain, it is surrounded by parallel beta strands. Two identical monomers associate at the C-terminal beta-strand domain and the alpha/beta barrel domain to form the functional dimer, enzyme structure determination and analysis, active site structure, detailed overview. A hydrophobic patch localizes underneath Gln360 and phosphate group of pyridoxal 5'-phosphate. This hydrophobic patch is conserved both in sequence and conformation among bacterial alanine racemase) [Sun 2015]
Molecular weight in Caldanaerobacter subterraneus subsp. tengcongensis: 47000 Da (x * 47000, recombinant His6-tagged enzyme, SDS-PAGE) [Dong 2013]; 46000 Da (2 * 46000, recombinant His-tagged wild-type enzyme, SDS-PAGE, 2 * 46621, recombinant His-tagged wild-type enzyme, sequence calculation, 2 * 46605, recombinant His-tagged mutant S171A, sequence calculation, 2 * 46647, recombinant double-His-tagged mutant H359Y, sequence calculation) [Xue 2013]; 46605 Da (2 * 46000, recombinant His-tagged wild-type enzyme, SDS-PAGE, 2 * 46621, recombinant His-tagged wild-type enzyme, sequence calculation, 2 * 46605, recombinant His-tagged mutant S171A, sequence calculation, 2 * 46647, recombinant double-His-tagged mutant H359Y, sequence calculation) [Xue 2013]; 46621 Da (2 * 46000, recombinant His-tagged wild-type enzyme, SDS-PAGE, 2 * 46621, recombinant His-tagged wild-type enzyme, sequence calculation, 2 * 46605, recombinant His-tagged mutant S171A, sequence calculation, 2 * 46647, recombinant double-His-tagged mutant H359Y, sequence calculation) [Xue 2013]; 46647 Da (2 * 46000, recombinant His-tagged wild-type enzyme, SDS-PAGE, 2 * 46621, recombinant His-tagged wild-type enzyme, sequence calculation, 2 * 46605, recombinant His-tagged mutant S171A, sequence calculation, 2 * 46647, recombinant double-His-tagged mutant H359Y, sequence calculation) [Xue 2013]; 76000 Da (recombinant His-tagged wild-type enzyme, gel filtration) [Xue 2013]
pH optimum in Caldanaerobacter subterraneus subsp. tengcongensis: 11 [Xue 2013]; 10 (assay at) [Sun 2015]
pH range in Caldanaerobacter subterraneus subsp. tengcongensis: 6.5-12.5 (activity range) [Xue 2013]
Temperature optimum in Caldanaerobacter subterraneus subsp. tengcongensis: 70-75 °C [Xue 2013]; 65 °C (assay at) [Sun 2015]
Temperature range in Caldanaerobacter subterraneus subsp. tengcongensis: 30-90 °C (activity range) [Xue 2013]
pH stability in Caldanaerobacter subterraneus subsp. tengcongensis: 7-11.2 (purified recombinant wild-type enzyme, most thermostable at, enzyme activity is lost abruptly at below pH 7.0 and above pH 11.2) [Xue 2013]
Thermal stability in Caldanaerobacter subterraneus subsp. tengcongensis: 50 °C (purified recombinant wild-type enzyme, 12 h, completely stable, the first several hours of incubation at 50-70°C help in thermoactivation of the enzyme) [Xue 2013]; 60 °C (purified recombinant wild-type enzyme, 3 h, completely stable, the first several hours of incubation at 50-70°C help in thermoactivation of the enzyme) [Xue 2013]; 70 °C (purified recombinant wild-type enzyme, 3 h, completely stable, half-life is 12 h, the first several hours of incubation at 50-70°C help in thermoactivation of the enzyme) [Xue 2013]; 80 °C (purified recombinant wild-type enzyme, sharp decline during incubation at 80°C, half-life is 1.5 h) [Xue 2013]
Crystal structure in Caldanaerobacter subterraneus subsp. tengcongensis: purified recombinant enzyme, hanging drop vapour diffusion method, mixing of 12 mg/ml protein in 10 mM Tris-HCl, pH 8.0 with 10 mM pyridoxal 5'-phosphate, with 0.1 M bis-tris pH 7.0, 22% w/v PEG 4000, X-ray diffraction structure determination and analysis at 2.6 A resolution [Dong 2013]; purified recombinant His-tagged wild-type enzyme in complex with L-alanine and pyridoxal 5'-phosphate, hanging drop vapor diffusion method, mixing of 0.001 ml of 10 mg/ml protein in 10 mM Tris-HCl, pH 8.0, L-Ala and PLP at 1:1.5:1.5 molar ratio, with 0.001 ml of reservoir solution containing 22% PEG 4000, and 0.1 M Bis-Tris, pH 7.0, and equilibration against 0.3 ml reservoir solution, 16°C, X-ray diffraction structure determination and analysis at 2.7 A resolution, molecular replacement using the alanine racemase from Bacillus stearothermophilus, PDB ID 1SFT, as a search model [Sun 2015]
Cloning in Caldanaerobacter subterraneus subsp. tengcongensis: gene alrMB4, expression of His6-tagged enzyme in Escherichia coli strain BL21(DE3) [Dong 2013]; gene MBalr2, DNA and amino acid sequence determination and analysis, expression of His6-tagged wild-type and mutant enzymes in Escherichia coli strain BL21(DE3) [Xue 2013]; gene alr1, recombinant expression of His-tagged wild-type and mutant enzymes in Escherichia coli strain BL21(DE3) [Sun 2015]
Purification in Caldanaerobacter subterraneus subsp. tengcongensis: recombinant His6-tagged enzyme from Escherichia coli strain BL21(DE3) by nickel affinity chromatography, gel filtration, and ultrafiltration to apparent homogeneity [Dong 2013]; recombinant His6-tagged wild-type and mutant enzymes from Escherichia coli strain BL21(DE3) by nickel affinit chromatography and gel filtration [Xue 2013]; recombinant His-tagged wild-type and mutant enzymes from Escherichia coli strain BL21(DE3) by nickel affinity chromatography, gel filtration, dialysis, and ultrafiltration [Sun 2015]
Names used in Caldanaerobacter subterraneus subsp. tengcongensis: ALR [Dong 2013]; MBAlr2 [Xue 2013]; ALR1 [Sun 2015]; alrTt [Sun 2015]; MBalr1 [Sun 2015]

Protein in Mycobacterium tuberculosis: alr (P9WQA9) [Strych 2001, LeMagueres 2005, Priyadarshi 2009, Awasthy 2012]; studied in [Anthony 2011, Nakatani 2017, Azam 2016]; murI (P9WPW9) [Prosser 2016]
Natural substrates and products in Mycobacterium tuberculosis: L-alanine <=> D-alanine [Priyadarshi 2009, Awasthy 2012, Prosser 2016, Nakatani 2017, Azam 2016]
Substrates and products in Mycobacterium tuberculosis: L-Ala <=> D-Ala [Strych 2001]; D-alanine -> L-alanine [Anthony 2011]
Cofactors in Mycobacterium tuberculosis: pyridoxal 5'-phosphate (covalently linked to enzyme at K42) [LeMagueres 2005]; pyridoxal 5'-phosphate [Anthony 2011, Prosser 2016, Nakatani 2017]; pyridoxal 5'-phosphate (dependent on) [Awasthy 2012]; pyridoxal 5'-phosphate (PLP, dependent on) [Azam 2016]
Inhibitors (-) in Mycobacterium tuberculosis: cycloserine (D-cycloserine or a racemic mixture of D- and L-cycloserine) [Strych 2001]; (4R)-4-amino-3-isoxazolidinone [Anthony 2011]; 1,1'-(2-oxido-1,2,5-oxadiazole-3,4-diyl)-bis (1-(2-thienyl))-methanone [Anthony 2011]; 1-amino-cyclopropane phosphonate [Anthony 2011]; 2-(2-hydroxyphenoxy)-N-methylacetamide [Anthony 2011]; 2-(4,6-dimethyl-3-oxo-[1,2]thiazolo[5,4-b]pyridin-2-yl)-N-[2-(4-ethoxyphenyl)ethyl]acetamide [Anthony 2011]; 2-(4-methoxyphenyl)-1-morpholin-4-ylethanethione [Anthony 2011]; 2-(4-methylphenyl)-1-morpholin-4-ylethanethione [Anthony 2011]; 2-(hydoxyimino)-6-methyl-2H-benzopyran-3-carboxamide [Anthony 2011]; 2-(pyridin-3-ylcarbamothioyl sulfanyl)acetic acid [Anthony 2011]; 2-N',2-N',7-N',7-N'-tetramethyl-9H-fluorene-2,7-disulfonohydrazide [Anthony 2011]; 2-phenyl-1-piperidin-1-ylethanethione [Anthony 2011]; 3,3-dihydroxy-1H-quinoline-2,4-dione [Anthony 2011]; 5-chloro-N-(3-chloro-4-methoxyphenyl)-2-(methylsulfonyl)pyrimidine-4-carboxamide [Anthony 2011]; 6-O-[3-chloro-4-(6-methoxycarbonylpyridine-2-carbonyl)oxyphenyl] 2-O-methyl pyridine-2,6-dicarboxylate [Anthony 2011]; alanine [Anthony 2011]; alanine phosphonate [Anthony 2011]; beta,beta,beta-trifluoroalanine [Anthony 2011]; beta-chloroalanine [Anthony 2011]; beta-fluoroalanine [Anthony 2011]; chloro-vinyl glycine [Anthony 2011]; D-cycloserine [Anthony 2011, Azam 2016]; ethyl 3-(pyridin-2-ylthio)propanoate [Anthony 2011]; fluoro-alanine [Anthony 2011]; fluoro-vinyl glycine [Anthony 2011]; L-alanine phosphonic acid [Anthony 2011]; N',N',4-trimethylbenzenesulfonohydrazide [Anthony 2011]; N-benzyl-5-chloro-2-methylsulfonylpyrimidine-4-carboxamide [Anthony 2011]; N-hydroxy-2-(2-hydroxyphenoxy)acetamide [Anthony 2011]; O-carbamoyl-D-serine [Anthony 2011, Azam 2016]; D-cycloserine (specific inhibition is reversible by D-alanine in the growth medium) [Awasthy 2012]; beta-Chloro-D-alanine (BCDA, the compund is a very poor inhibitor of recombinant Mycobacterium tuberculosis Alr, despite having potent antituberculosis activity, its primary target is glutamate racemase, poor activity oagainst alanine racemase activity, potent antituberculosis activity. BCDA does not inhibit the D-alanine pathway in intact cells, consistent with its poor in vitro activity, it is instead an irreversible mechanism-based inactivator of glutamate racemase (MurI), an upstream enzyme in the same early stage of peptidoglycan biosynthesis. Inhibition kinetics, overview. Glutamate racemase (MurI) is a pyridoxal 5'-phosphate-independent racemase and is therefore unable to undergo the same mechanism of inhibition as Alr with BCDA) [Prosser 2016]
Inhibitors (-) in Mycobacterium tuberculosis: D-cycloserine (DCS, inhibits enzyme Alr irreversibly by covalently bonding to pyridoxal 5'-phosphate, molecular modeling) [Nakatani 2017]; (2S)-1-oxo-1-([(1R)-1-phosphonoethyl]amino)propan-2-yl L-methioninate [Azam 2016]; 2-(2-chloro-4-nitrophenyl)-4-(2,3-dihydro-1H-inden-2-yl)-1,2,4-thiadiazolidine-3,5-dione [Azam 2016]; 2-(2-chloro-4-nitrophenyl)-4-(cyclopropylmethyl)-1,2,4-thiadiazolidine-3,5-dione [Azam 2016]; 2-(2-chloro-6-methylphenyl)-4-(cyclopropylmethyl)-1,2,4-thiadiazolidine-3,5-dione [Azam 2016]; 2-(3,5-dimethyl-1,2-oxazol-4-yl)-4-(4-fluorophenyl)-1,2,4-thiadiazolidine-3,5-dione [Azam 2016]; 2-(3-chloro-4-fluorophenyl)-4-(2,3-dihydro-1H-inden-2-yl)-1,2,4-thiadiazolidine-3,5-dione [Azam 2016]; 4-(2,3-dihydro-1H-inden-2-yl)-2-[(3-ethylphenyl)methyl]-1,2,4-thiadiazolidine-3,5-dione [Azam 2016]; 4-(cyclopropylmethyl)-2-(3,5-dimethyl-1,2-oxazol-4-yl)-1,2,4-thiadiazolidine-3,5-dione [Azam 2016]; 4-(cyclopropylmethyl)-2-[2-(trifluoromethyl)phenyl]-1,2,4-thiadiazolidine-3,5-dione [Azam 2016]; 4-methyl-2-(naphthalen-1-yl)-1,2,4-thiadiazolidine-3,5-dione [Azam 2016]; 4-methyl-2-phenyl-1,2,4-thiadiazolidine-3,5-dione [Azam 2016]; 4-[4-(propan-2-yl)phenyl]-2-[4-[(trifluoromethyl)sulfanyl]phenyl]-1,2,4-thiadiazolidine-3,5-dione [Azam 2016]; alafosfalin (effective in reducing D-alanine pool levels, alafosfalin forms an external aldimine with the bound PLP cofactor, but is neither racemised nor efficiently hydrolyzed and upon formation of the external aldimine, the phosphonate group interacts with putative catalytic residues and thereby renders them unavailable for catalysis) [Azam 2016]; chlorovinylglycine [Azam 2016]; L-Cycloserine [Azam 2016]; L-leucyl-N-[(1R)-1-phosphonoethyl]-L-alaninamide [Azam 2016]; N2-substitution of carboxybenzyl-protected derivatives of D,L-cycloserine proceed smoothly with the requisite alkyl halide in the presence of potassium tert-butoxide in dimethylformamide. The synthesised compounds are evaluated for their inhibitory activity against purified Alrs (Alr gene product). Structural modification at the N2 position result in reduced activity in the enzyme assay and underscore the importance of structural modification at N2-position of cycloserine. A compound with CH2CONHOCH3 substituent at N2 position exhibits modest inhibitory activity against purified Alr enzyme from Mycobacterium tuberculosis, Ki = 0.36 mM [Azam 2016]
Ki in Mycobacterium tuberculosis: 0.02 mM for 3,3-dihydroxy-1H-quinoline-2,4-dione (in 100 mM Tris-Tricine, pH 8.5, temperature not specified in the publication) [Anthony 2011]; 0.038 mM for ethyl 3-(pyridin-2-ylthio)propanoate (in 100 mM Tris-Tricine, pH 8.5, temperature not specified in the publication) [Anthony 2011]; 0.08 mM for 2-phenyl-1-piperidin-1-ylethanethione (in 100 mM Tris-Tricine, pH 8.5, temperature not specified in the publication) [Anthony 2011]; 0.086 mM for (4R)-4-amino-3-isoxazolidinone (in 100 mM Tris-Tricine, pH 8.5, temperature not specified in the publication) [Anthony 2011]; 0.63 mM for N-benzyl-5-chloro-2-methylsulfonylpyrimidine-4-carboxamide (in 100 mM Tris-Tricine, pH 8.5, temperature not specified in the publication) [Anthony 2011]; 0.68 mM for 6-O-[3-chloro-4-(6-methoxycarbonylpyridine-2-carbonyl)oxyphenyl] 2-O-methyl pyridine-2,6-dicarboxylate (in 100 mM Tris-Tricine, pH 8.5, temperature not specified in the publication) [Anthony 2011]; 0.76 mM for 5-chloro-N-(3-chloro-4-methoxyphenyl)-2-(methylsulfonyl)pyrimidine-4-carboxamide (in 100 mM Tris-Tricine, pH 8.5, temperature not specified in the publication) [Anthony 2011]; 0.93 mM for 2-(4,6-dimethyl-3-oxo-[1,2]thiazolo[5,4-b]pyridin-2-yl)-N-[2-(4-ethoxyphenyl)ethyl]acetamide (in 100 mM Tris-Tricine, pH 8.5, temperature not specified in the publication) [Anthony 2011]; 0.13 mM for beta-Chloro-D-alanine (pH 7.6, 37°C) [Prosser 2016]; 0.0086 mM for D-cycloserine (pH and temperature not specified in the publication) [Azam 2016]; 0.0086 mM for L-Cycloserine (pH and temperature not specified in the publication) [Azam 2016]; 9 mM for alafosfalin (pH and temperature not specified in the publication) [Azam 2016]
IC50 in Mycobacterium tuberculosis: 0.001 mM for 6-O-[3-chloro-4-(6-methoxycarbonylpyridine-2-carbonyl)oxyphenyl] 2-O-methyl pyridine-2,6-dicarboxylate (in 100 mM Tris-Tricine, pH 8.5, temperature not specified in the publication) [Anthony 2011]; 0.0016 mM for 2-N',2-N',7-N',7-N'-tetramethyl-9H-fluorene-2,7-disulfonohydrazide (in 100 mM Tris-Tricine, pH 8.5, temperature not specified in the publication) [Anthony 2011]; 0.0026 mM for ethyl 3-(pyridin-2-ylthio)propanoate (in 100 mM Tris-Tricine, pH 8.5, temperature not specified in the publication) [Anthony 2011]; 0.0028 mM for 2-(hydoxyimino)-6-methyl-2H-benzopyran-3-carboxamide (in 100 mM Tris-Tricine, pH 8.5, temperature not specified in the publication) [Anthony 2011]; 0.0033 mM for 2-(4-methoxyphenyl)-1-morpholin-4-ylethanethione (in 100 mM Tris-Tricine, pH 8.5, temperature not specified in the publication) [Anthony 2011]; 0.0049 mM for 1,1'-(2-oxido-1,2,5-oxadiazole-3,4-diyl)-bis (1-(2-thienyl))-methanone (in 100 mM Tris-Tricine, pH 8.5, temperature not specified in the publication) [Anthony 2011]; 0.0052 mM for 3,3-dihydroxy-1H-quinoline-2,4-dione (in 100 mM Tris-Tricine, pH 8.5, temperature not specified in the publication) [Anthony 2011]; 0.0057 mM for 2-(2-hydroxyphenoxy)-N-methylacetamide (in 100 mM Tris-Tricine, pH 8.5, temperature not specified in the publication) [Anthony 2011]; 0.006 mM for 2-phenyl-1-piperidin-1-ylethanethione (in 100 mM Tris-Tricine, pH 8.5, temperature not specified in the publication) [Anthony 2011]; 0.0065 mM for 2-(4-methylphenyl)-1-morpholin-4-ylethanethione (in 100 mM Tris-Tricine, pH 8.5, temperature not specified in the publication) [Anthony 2011]; 0.0068 mM for N-benzyl-5-chloro-2-methylsulfonylpyrimidine-4-carboxamide (in 100 mM Tris-Tricine, pH 8.5, temperature not specified in the publication) [Anthony 2011]; 0.0077 mM for 2-(4,6-dimethyl-3-oxo-[1,2]thiazolo[5,4-b]pyridin-2-yl)-N-[2-(4-ethoxyphenyl)ethyl]acetamide (in 100 mM Tris-Tricine, pH 8.5, temperature not specified in the publication) [Anthony 2011]; 0.0082 mM for 5-chloro-N-(3-chloro-4-methoxyphenyl)-2-(methylsulfonyl)pyrimidine-4-carboxamide (in 100 mM Tris-Tricine, pH 8.5, temperature not specified in the publication) [Anthony 2011]; 0.0082 mM for N-hydroxy-2-(2-hydroxyphenoxy)acetamide (in 100 mM Tris-Tricine, pH 8.5, temperature not specified in the publication) [Anthony 2011]; 0.009 mM for N',N',4-trimethylbenzenesulfonohydrazide (in 100 mM Tris-Tricine, pH 8.5, temperature not specified in the publication) [Anthony 2011]
IC50 in Mycobacterium tuberculosis: 0.0131 mM for 2-(pyridin-3-ylcarbamothioyl sulfanyl)acetic acid (in 100 mM Tris-Tricine, pH 8.5, temperature not specified in the publication) [Anthony 2011]; 0.058 mM for (4R)-4-amino-3-isoxazolidinone (in 100 mM Tris-Tricine, pH 8.5, temperature not specified in the publication) [Anthony 2011]; 0.0264 mM for D-cycloserine (wild-type enzyme, pH and temperature not specified in the publication) [Nakatani 2017]; 0.712 mM for D-cycloserine (enzyme mutant R373L, pH and temperature not specified in the publication) [Nakatani 2017]; 1.328 mM for D-cycloserine (enzyme mutant Y364D, pH and temperature not specified in the publication) [Nakatani 2017]
KM in Mycobacterium tuberculosis: 1.1 mM for D-Ala (23°C) [Strych 2001]; 1.2 mM for L-Ala (23°C) [Strych 2001]; 3.7 mM for L-alanine (pH 7.6, 37°C) [Prosser 2016]
kcat in Mycobacterium tuberculosis: 37 s-1 for L-alanine (pH 7.6, 37°C) [Prosser 2016]
kcat/KM in Mycobacterium tuberculosis: 10 mM-1 s-1 for L-alanine (pH 7.6, 37°C) [Prosser 2016]
Function in Mycobacterium tuberculosis: metabolism (important for peptidoglycan biosynthesis) [Priyadarshi 2009]; physiological function (alanine racemase plays an essential role in cell wall synthesis as it racemizes L-alanine into D-alanine, a key building block in the biosynthesis of peptidoglycan) [Anthony 2011]; malfunction (depletion of D-alanine results in rapid loss of viability. The alr mutant is defective for growth in macrophages) [Awasthy 2012]; physiological function (the enzyme is essential for the organism, it is not possible to generate an alr knockout mutant in the absence of a complementing gene copy or D-alanine in the growth medium) [Awasthy 2012]; malfunction (role of alanine racemase mutations in Mycobacterium tuberculosis D-cycloserine resistance, overview) [Nakatani 2017]; amino acid residues 319 and 364 are located directly in the active site. Y364 is involved in the positioning of the phosphate moiety of PLP and thus represents a prominent active site residue in the conserved inner layer of the substrate entrance corridor of Alr [Nakatani 2017]; evolution (alanine racemase is a fold type III pyridoxal 5'-phosphate-dependent amino acid racemase enzyme) [Azam 2016]
Variants in Mycobacterium tuberculosis: M319T (the M319T mutation is positioned close enough to allow interaction with the D-cycloserine moiety, which, given the large change of the character of the side chain, can strongly affect D-cycloserine reactivity. M319 is located near Y364 and, as a result, it is possible that the M319T mutation alters the interaction with Y364, thereby affecting D-cycloserine inhibition. The M319T mutant enzyme shows minimal inhibition by D-cycloserine, even at 1 mM, the IC50 of this mutant cannot be determined) [Nakatani 2017]; R373L (the mutation is not directly located within the active site but near the dimer interface and close to residues M319 and D320, which play an important role in the makeup of the active site. The replacement of arginine with the short and hydrophobic side chain of leucine might disrupt molecular interactions at the dimer interface as well as destabilize the DCS binding site. The R373L mutation is not located directly within the active site, but also showa a significant increase in resistance to D-cycloserine, with an 27fold increased IC50 compared to the wild-type enzyme) [Nakatani 2017]; Y364D (the mutation to aspartic acid introduces a shorter and negatively charged side chain, which potentially affects pyridoxal 5'-phosphate orientation in the active site. The IC50 of the Y364D mutant for D-cycloserine shows a 50fold increase compared to the wild-type) [Nakatani 2017]
Subunits in Mycobacterium tuberculosis: dimer (formed by two crystallographically different monomers, crystallization data) [LeMagueres 2005]; homodimer [Nakatani 2017]
pH optimum in Mycobacterium tuberculosis: 7.6 (assay at) [Prosser 2016]
Temperature optimum in Mycobacterium tuberculosis: 37 °C (assay at) [Prosser 2016]
Cloning in Mycobacterium tuberculosis: amplified by PCR, cloned and overexpressed in Escherichia coli BL21, both as native and His-tagged products [Strych 2001]; expressed in Escherichia coli as an N-terminal polyhistidine fusion [Anthony 2011]; gene alr, recombinant His-tagged enzyme in Escherichia coli strain BL21(DE3) [Prosser 2016]
Purification in Mycobacterium tuberculosis: recombinant His-tagged enzyme from Escherichia coli strain BL21(DE3) by nickel affinity chromatography, tag cleavage [Prosser 2016]
Application in Mycobacterium tuberculosis: pharmacology (Alr of Mycobacterium tuberculosis is a valid drug target and inhibition of Alr alone results in loss of viability in vitro and in vivo) [Awasthy 2012]
Names used in Mycobacterium tuberculosis: alanine racemase [Priyadarshi 2009]; AlaR [Priyadarshi 2009]; ALR [Anthony 2011, Awasthy 2012, Azam 2016]; MurI [Prosser 2016]; AlrMtb [Nakatani 2017]

Protein in Escherichia coli: studied in [Walsh 1989, Thornberry 1987, Thornberry 1991, Zboinska 1990, Noda 2005, Noda 2004a, Ju 2005a, Yoshimura 2008, Jamindar 2010, Ju 2011]; alr (P0A6B4) [Wu 2008, Priyadarshi 2009, Azam 2016]; metC (P06721) [Ferla 2017]
Natural substrates and products in Escherichia coli: L-Ala -> ? [Thornberry 1991]; L-alanine -> D-alanine [Yoshimura 2008]; L-alanine <=> R-alanine [Wu 2008]; L-alanine <=> D-alanine [Jamindar 2010, Priyadarshi 2009, Azam 2016, Ferla 2017]
Substrates and products in Escherichia coli: L-Ala -> D-Ala [Walsh 1989, Thornberry 1987, Thornberry 1991, Zboinska 1990]; D-alanine <=> L-alanine [Noda 2005, Noda 2004a, Ju 2011]; L-alanine <=> D-alanine [Noda 2005, Noda 2004a, Ju 2011]; the Escherichia coli cystathionine beta-lyase (CBL, EC 4.4.1.13) also shows a promiscuous alanine racemase (ALR) activity. CBL catalyzes the beta-elimination of cystathionine [Ferla 2017]
Cofactors in Escherichia coli: pyridoxal 5'-phosphate (stabilizes anionic intermediate after abstraction of alpha-hydrogen of the substrate amino acid by forming a quinoid intermediate) [Yoshimura 2008]; pyridoxal 5'-phosphate [Wu 2008, Ju 2011, Ferla 2017]; pyridoxal 5'-phosphate (PLP, dependent on) [Azam 2016]
Inhibitors (-) in Escherichia coli: 2-Amino-3-chlorobut-3-enoic acid (i.e. 3-chlorovinylglycine, irreversible) [Thornberry 1987]; 2-Amino-3-fluorobut-3-enoic acid (i.e. 3-fluorovinylglycine, irreversible) [Thornberry 1987]; 2-Amino-3-chlorobut-3-enoic acid [Thornberry 1991]; 2-Amino-3-fluorobut-3-enoic acid [Thornberry 1991]; D-cycloserine (time-dependent inactivation rate of enzyme from Streptomyces lavendulae is slower than for enzyme from Escherichia coli) [Noda 2004a]; L-Cycloserine [Noda 2004a]; D-cycloserine [Wu 2008]; cycloserine (8 microg/ml bacterial culture extract markedly inhibits alanine racemase) [Jamindar 2010]; alafosfalin [Azam 2016]; beta-Chloro-D-alanine (90-95% inhibition) [Azam 2016]; beta-chloro-L-alanine [Azam 2016]; chlorovinyl glycine [Azam 2016]; D-cycloserine (competitive inhibition, importance of N2-structural site in cyloserine for bioactivity) [Azam 2016]; L-Cycloserine (competitive inhibition, importance of N2-structural site in cyloserine for bioactivity) [Azam 2016]; norleucyl-N-[(1R)-1-phosphonoethyl]-L-alaninamide (moderate in vivo activity) [Azam 2016]; norvalyl-N-[(1R)-1-phosphonoethyl]-L-alaninamide (moderate in vivo activity) [Azam 2016]; O-carbamoyl-D-serine [Azam 2016]
Ki in Escherichia coli: 1.2 mM for D-cycloserine (pH 8.2, 25°C) [Noda 2004a]; 8.2 mM for L-Cycloserine (pH 8.2, 25°C) [Noda 2004a]
KM in Escherichia coli: 0.25 mM for D-alanine (pH 8.2, 37°C) [Noda 2005]; 0.29 mM for L-alanine (pH 8.2, 37°C) [Noda 2005]; 0.304 mM for D-alanine (+/-0.034, Alr P219A, 30°C, pH 8.0, spectrophotometrically measured at 340 nm) [Wu 2008]; 0.311 mM for D-alanine (+/-0.008, Alr wildtype, 30°C, pH 8.0, spectrophotometrically measured at 340 nm) [Wu 2008]; 0.402 mM for D-alanine (+/-0.055, Alr E221K, 30°C, pH 8.0, spectrophotometrically measured at 340 nm) [Wu 2008]; 0.439 mM for D-alanine (+/-0.080, Alr E221A, 30°C, pH 8.0, spectrophotometrically measured at 340 nm) [Wu 2008]; 0.513 mM for D-alanine (+/-0.084, Alr E221P, 30°C, pH 8.0, spectrophotometrically measured at 340 nm) [Wu 2008]; 0.528 mM for D-alanine (+/-0.079, Alr E165K, 30°C, pH 8.0, spectrophotometrically measured at 340 nm) [Wu 2008]; 0.592 mM for D-alanine (+/-0.085, Alr E165A, 30°C, pH 8.0, spectrophotometrically measured at 340 nm) [Wu 2008]; 0.604 mM for D-alanine (+/-0.070, Alr D164K, 30°C, pH 8.0, spectrophotometrically measured at 340 nm) [Wu 2008]; 0.615 mM for D-alanine (+/-0.032, Alr D164A, 30°C, pH 8.0, spectrophotometrically measured at 340 nm) [Wu 2008]; 1.008 mM for D-alanine (+/-0.069, Alr wildtype, 30°C, pH 8.0, spectrophotometrically measured at 340 nm) [Wu 2008]; 1.049 mM for L-alanine (+/-0.131, Alr P219A, 30°C, pH 8.0, spectrophotometrically measured at 340 nm) [Wu 2008]; 1.401 mM for L-alanine (+/-0.209, Alr E221P, 30°C, pH 8.0, spectrophotometrically measured at 340 nm) [Wu 2008]; 1.516 mM for L-alanine (+/-0.083, Alr E221A, 30°C, pH 8.0, spectrophotometrically measured at 340 nm) [Wu 2008]; 1.562 mM for L-alanine (+/-0.256, Alr E165A, 30°C, pH 8.0, spectrophotometrically measured at 340 nm) [Wu 2008]; 1.993 mM for L-alanine (+/-0.269, Alr E221K, 30°C, pH 8.0, spectrophotometrically measured at 340 nm) [Wu 2008]; 2.057 mM for L-alanine (+/-0.038, Alr E165K, 30°C, pH 8.0, spectrophotometrically measured at 340 nm) [Wu 2008]; 3.03 mM for L-alanine (+/-0.114, Alr D164A, 30°C, pH 8.0, spectrophotometrically measured at 340 nm) [Wu 2008]; 3.603 mM for L-alanine (+/-0.180, Alr D164K, 30°C, pH 8.0, spectrophotometrically measured at 340 nm) [Wu 2008]; 6.9 mM for D-alanine (in 50 mM potassium phosphate buffer pH 7.4, at 30°C) [Ju 2011]; 17.4 mM for L-alanine (in 50 mM potassium phosphate buffer pH 7.4, at 30°C) [Ju 2011]
kcat in Escherichia coli: 2-8 s-1 for D-alanine (pH 8.2, 37°C) [Noda 2005]; 27.6 s-1 for L-alanine (pH 8.2, 37°C) [Noda 2005]; 0.333 s-1 for D-alanine (+/-0.033, Alr D164K, 30°C, pH 8.0, spectrophotometrically measured at 340 nm) [Wu 2008]; 1.317 s-1 for D-alanine (+/-0.100, Alr E165K, 30°C, pH 8.0, spectrophotometrically measured at 340 nm) [Wu 2008]; 2.8 s-1 for L-alanine (+/-0.250, Alr D164K, 30°C, pH 8.0, spectrophotometrically measured at 340 nm) [Wu 2008]; 4 s-1 for D-alanine (+/-0.417, Alr E165A, 30°C, pH 8.0, spectrophotometrically measured at 340 nm) [Wu 2008]; 4.466 s-1 for D-alanine (+/-0.200, Alr D164A, 30°C, pH 8.0, spectrophotometrically measured at 340 nm) [Wu 2008]; 5.267 s-1 for D-alanine (+/-0.333, Alr P219A, 30°C, pH 8.0, spectrophotometrically measured at 340 nm) [Wu 2008]; 5.783 s-1 for D-alanine (+/-0.483, Alr wildtype, 30°C, pH 8.0, spectrophotometrically measured at 340 nm) [Wu 2008]; 6.35 s-1 for D-alanine (+/-0.333, Alr E221K, 30°C, pH 8.0, spectrophotometrically measured at 340 nm) [Wu 2008]; 6.817 s-1 for D-alanine (+/-0.650, Alr E221A, 30°C, pH 8.0, spectrophotometrically measured at 340 nm) [Wu 2008]; 7.617 s-1 for D-alanine (+/-0.750, Alr E221P, 30°C, pH 8.0, spectrophotometrically measured at 340 nm) [Wu 2008]; 16.72 s-1 for L-alanine (+/-0.850, Alr E165K, 30°C, pH 8.0, spectrophotometrically measured at 340 nm) [Wu 2008]; 22.47 s-1 for L-alanine (+/-2.667, Alr E165A, 30°C, pH 8.0, spectrophotometrically measured at 340 nm) [Wu 2008]; 41.82 s-1 for L-alanine (+/-2.600, Alr D164A, 30°C, pH 8.0, spectrophotometrically measured at 340 nm) [Wu 2008]; 51.77 s-1 for L-alanine (+/-6.067, Alr P219A, 30°C, pH 8.0, spectrophotometrically measured at 340 nm) [Wu 2008]; 53.98 s-1 for L-alanine (+/-3.217, Alr wildtype, 30°C, pH 8.0, spectrophotometrically measured at 340 nm) [Wu 2008]; 67.07 s-1 for L-alanine (+/-7.633, Alr E221P, 30°C, pH 8.0, spectrophotometrically measured at 340 nm) [Wu 2008]; 68.23 s-1 for L-alanine (+/-7.550, Alr E221K, 30°C, pH 8.0, spectrophotometrically measured at 340 nm) [Wu 2008]; 70.92 s-1 for L-alanine (+/-2.333, Alr E221A, 30°C, pH 8.0, spectrophotometrically measured at 340 nm) [Wu 2008]
Specific activity in Escherichia coli: 133 µmol/min/mg [Thornberry 1991]; assay method based on circular dichroism spectra of D- and L-alanine [Noda 2005]

References:
[Walsh 1989] Walsh, C.T. Enzymes in the D-alanine branch of bacterial cell wall peptidoglycan assembly (1989), J. Biol. Chem., 264, 2393-2396.
[Thornberry 1987] Thornberry, N.A.; Bull, H.G.; Taub, D.; Greenlee, W.J.; Patchett, A.A.; Cordes, E.H. Halovinylglycines. Efficient irreversible inhibitors of E. coli alanine racemase (1987), J. Am. Chem. Soc., 109, 7543-7544.
[Thornberry 1991] Thornberry, N.A.; Bull, H.G.; Taub, D.; Wilson, K.E.; Gimenez-Gallego, G.; Rosegay, A.; Soderman, D.D.; Patchett, A.A. Mechanism-based inactivation of alanine racemase by 3-halovinylglycines (1991), J. Biol. Chem., 266, 21657-21665.
[Zboinska 1990] Zboinska, E.; Sztajer, H.; Lejczak, B.; Kafarski, P. Antibacterial activity of phosphono dipeptides based on 1-amino-1-methylethanephosphonic acid (1990), FEMS Microbiol. Lett., 58, 23-28.
[Strych 2001] Strych, U.; Penland, R.L.; Jimenez, M.; Krause, K.L.; Benedik, M.J. Characterization of the alanine racemases from two mycobacteria (2001), FEMS Microbiol. Lett., 196, 93-98.
[Noda 2005] Noda, M.; Matoba, Y.; Kumagai, T.; Sugiyama, M. A novel assay method for an amino acid racemase reaction based on circular dichroism (2005), Biochem. J., 389, 491-496.
[LeMagueres 2005] LeMagueres, P.; Im, H.; Ebalunode, J.; Strych, U.; Benedik, M.J.; Briggs, J.M.; Kohn, H.; Krause, K.L. The 1.9 A crystal structure of alanine racemase from Mycobacterium tuberculosis contains a conserved entryway into the active site (2005), Biochemistry, 44, 1471-1481.
[Noda 2004a] Noda, M.; Kawahara, Y.; Ichikawa, A.; Matoba, Y.; Matsuo, H.; Lee, D.G.; Kumagai, T.; Sugiyama, M. Self-protection mechanism in D-cycloserine-producing Streptomyces lavendulae. Gene cloning, characterization, and kinetics of its alanine racemase and D-alanyl-D-alanine ligase, which are target enzymes of D-cycloserine (2004), J. Biol. Chem., 279, 46143-46152.
[Ju 2005a] Ju, J.; Misono, H.; Ohnishi, K. Directed evolution of bacterial alanine racemases with higher expression level (2005), J. Biosci. Bioeng., 100, 246-254.
[Yoshimura 2008] Yoshimura, T.; Goto, M. D-amino acids in the brain: structure and function of pyridoxal phosphate-dependent amino acid racemases (2008), FEBS J., 275, 3527-3537.
[Wu 2008] Wu, D.; Hu, T.; Zhang, L.; Chen, J.; Du, J.; Ding, J.; Jiang, H.; Shen, X. Residues Asp164 and Glu165 at the substrate entryway function potently in substrate orientation of alanine racemase from Escherichia coli: Enzymatic characterization with crystal structure analysis (2008), Protein Sci., 17, 1066-1076.
[Jamindar 2010] Jamindar, D.; Gutheil, W.G. A liquid chromatography-tandem mass spectrometry assay for Marfeys derivatives of L-Ala, D-Ala, and D-Ala-D-Ala: application to the in vivo confirmation of alanine racemase as the target of cycloserine in Escherichia coli (2010), Anal. Biochem., 396, 1-7.
[Priyadarshi 2009] Priyadarshi, A.; Lee, E.H.; Sung, M.W.; Nam, K.H.; Lee, W.H.; Kim, E.E.; Hwang, K.Y. Structural insights into the alanine racemase from Enterococcus faecalis (2009), Biochim. Biophys. Acta, 1794, 1030-1040.
[Ju 2011] Ju, J.; Xu, S.; Furukawa, Y.; Zhang, Y.; Misono, H.; Minamino, T.; Namba, K.; Zhao, B.; Ohnishi, K. Correlation between catalytic activity and monomer-dimer equilibrium of bacterial alanine racemases (2011), J. Biochem., 149, 83-89.
[Anthony 2011] Anthony, K.G.; Strych, U.; Yeung, K.R.; Shoen, C.S.; Perez, O.; Krause, K.L.; Cynamon, M.H.; Aristoff, P.A.; Koski, R.A. New classes of alanine racemase inhibitors identified by high-throughput screening show antimicrobial activity against Mycobacterium tuberculosis (2011), PLoS ONE, 6, e20374.
[Dong 2013] Dong, H.; Xu, S.; Lu, X.; He, G.; Zhao, R.; Chen, S.; Fu, S.; Ju, J. Crystallization and preliminary X-ray study of a thermostable alanine racemase from Thermoanaerobacter tengcongensis MB4 (2013), Acta Crystallogr. Sect. F, 69, 660-662.
[Xue 2013] Xue, Z.; Hu, Y.; Xu, S.; Ohnishi, K.; Ma, Y.; Ju, J.; Zhao, B. Characterization and preliminary mutation analysis of a thermostable alanine racemase from Thermoanaerobacter tengcongensis MB4 (2013), Extremophiles, 17, 611-621.
[Awasthy 2012] Awasthy, D.; Bharath, S.; Subbulakshmi, V.; Sharma, U. Alanine racemase mutants of Mycobacterium tuberculosis require D-alanine for growth and are defective for survival in macrophages and mice (2012), Microbiology, 158, 319-327.
[Prosser 2016] Prosser, G.A.; Rodenburg, A.; Khoury, H.; de Chiara, C.; Howell, S.; Snijders, A.P.; de Carvalho, L.P. Glutamate racemase is the primary target of beta-chloro-D-alanine in Mycobacterium tuberculosis (2016), Antimicrob. Agents Chemother., 60, 6091-6099 .
[Nakatani 2017] Nakatani, Y.; Opel-Reading, H.K.; Merker, M.; Machado, D.; Andres, S.; Kumar, S.S.; Moradigaravand, D.; Coll, F.; Perdigao, J.; Portugal, I.; Schoen, T.; Nair, D.; Devi, K.R.U.; Kohl, T.A.; Beckert, P.; Clark, T.G.; Maphalala, G.; Khumalo, D.; Diel, R.; Klaos, K.; Aung, H.L.; Cook, G.M.; Parkhill, J.; Peaco, S.J.; Swaminathan, S.; Viveiros, M.; Niemann,S.; Krause, K.L.; K๖ser, C.U. Role of alanine racemase mutations in Mycobacterium tuberculosis D-cycloserine resistance (2017), Antimicrob. Agents Chemother., 61, e01575-17 .
[Azam 2016] Azam, M.A.; Jayaram, U. Inhibitors of alanine racemase enzyme a review (2016), J. Enzyme Inhib. Med. Chem., 31, 517-526 .
[Sun 2015] Sun, X.; He, G.; Wang, X.; Xu, S.; Ju, J.; Xu, X. Crystal structure of a thermostable alanine racemase from Thermoanaerobacter tengcongensis MB4 reveals the role of Gln360 in substrate selection (2015), PLoS ONE, 10, e0133516 .
[Ferla 2017] Ferla, M.P.; Brewster, J.L.; Hall, K.R.; Evans, G.B.; Patrick, W.M. Primordial-like enzymes from bacteria with reduced genomes (2017), Mol. Microbiol., 105, 508-524 .